Variant: HNRNPC mutation
KEGG variant 3183v1, Homo sapiens
Type: Loss of function
Gene: HNRNPC  heterogeneous nuclear ribonucleoprotein C

Variations
- mutations; OmimVar: 164020

Networks
- Spliceosome (nt06547)

Diseases
- Autosomal dominant intellectual developmental disorder (H00773)

References
- Niggl E et al. HNRNPC haploinsufficiency affects alternative splicing of intellectual disability-associated genes and causes a neurodevelopmental disorder. Am J Hum Genet 110:1414-1435 (2023) doi:10.1016/j.ajhg.2023.07.005
